Organism: Escherichia coli K-12 MG1655
Source: RegulonDB 14.5
Location: 78848-83708, reverse strand
Promoter sequences: the transcription start is the capital letter

Genes in order:
1. leuL (b0075): leu operon leader peptide
2. leuA (b0074): 2-isopropylmalate synthase
3. leuB (b0073): 3-isopropylmalate dehydrogenase
4. leuC (b0072): 3-isopropylmalate dehydratase subunit LeuC
5. leuD (b0071): 3-isopropylmalate dehydratase subunit LeuD

Transcription units:
- leuL, leuA, leuB, leuC, leuD, from promoter leuLp2, start -316 from leuL, sequence taattaatttatatatttaatgcattaattcttaacattaattgatcaataatattcaccAaatcaatatcaaaaaaaatc. Weak evidence, PMID 22295907.
- leuL, from promoter leuLp1 (sigma70), start -27 from leuL, sequence cgggacgtttttattgcgtcagggttgacatccgtttttgtatccagtaactctaaaagcAtatcgcattcatctggagct; activated by ppGpp, DNA-binding transcriptional dual activator LeuO-(2S)-2-isopropylmalate; ends at a mapped terminator. Weak evidence, PMID 22295907, 6195343, 31540875.
- leuL, leuA, leuB, leuC, leuD, from promoter leuLp1 (sigma70), start -27 from leuL, sequence cgggacgtttttattgcgtcagggttgacatccgtttttgtatccagtaactctaaaagcAtatcgcattcatctggagct; activated by ppGpp, DNA-binding transcriptional dual activator LeuO-(2S)-2-isopropylmalate. Weak evidence, PMID 4570778, 1532173, 1646790, 10515950, 6171647, 6195343.

Operon: leuLABCD
